Pregnenolone
Danio rerio, Comparative Toxicogenomics Database, MeSH D011284

Pregnenolone results in increased expression of mRNA:
- ahr2, cyp1a, cyp2aa1, cyp2aa12, cyp3a65, cyp3c1, nr1i2 (PMID 25424564)
- cyp20a1 (PMID 26853319)

Pregnenolone results in increased expression of protein:
- cyp19a1b (PMID 27245768)

Interactions in context:
- NR1I2 affects the reaction [Pregnenolone results in increased expression of AHR2 mRNA] (PMID 25424564)
- NR1I2 affects the reaction [Pregnenolone results in increased expression of CYP3A65 mRNA] (PMID 25424564)
- NR1I2 affects the reaction [Pregnenolone results in increased expression of CYP3C1 mRNA] (PMID 25424564)
- NR1I2 affects the reaction [Pregnenolone results in increased expression of NR1I2 mRNA] (PMID 25424564)
- Pregnenolone binds to and results in increased activity of NR1I2 protein (PMID 25424564)

Effects on cell and tissue processes:
- Pregnenolone inhibits the reaction [triphenyl phosphate results in increased pericardium morphogenesis], in Embryo, Nonmammalian, Pericardium (PMID 29529285)
- [fluorene-9-bisphenol affects steroid metabolic process] which results in decreased secretion of Pregnenolone, in Gonads (PMID 36801538)
